# 50S ribosomal protein L30 (rpmD, PA4245)

Organism: Pseudomonas aeruginosa PAO1
Location: Cytoplasmic
General function: cellular protein metabolic process, translation
Specific function: structural constituent of ribosome

## Gene Ontology
Function: structural constituent of ribosome
Process: cellular protein metabolic process; translation